Organism: Homo sapiens
Source: HTRIdb
Content: experimentally verified transcription factor binding to human genes, grouped by technique and paper

Chromatin Immunoprecipitation, PMID 12571239 (1):
ALOX5AP

Electrophoretic Mobility Shift Assay, PMID 10956548 (1):
PTGS2

Electrophoretic Mobility Shift Assay, PMID 12842822 (1):
GAPDH

Electrophoretic Mobility Shift Assay, PMID 19103645 (1):
- IGF1 (insulin like growth factor 1)

Electrophoretic Mobility Shift Assay, PMID 7499410 (1):
- CFTR (CF transmembrane conductance regulator)

Transcription factor: CEBPD (CCAAT enhancer binding protein delta)
